Kinetic measurements of one enzymatic reaction
Armoracia rusticana: peroxidase (EC 1.11.1.7). Source: Differential substrate behaviour of phenol and aniline derivatives during oxidation by horseradish peroxidase: kinetic evidence for a two-step mechanism (PMID 15158733).
  - forward direction; rate law Ping Pong Uni-Uni Bi-Bi; pH 7; Km(H2O2) 7.1e-07 ± 8e-08 M, concentration(unknown compound) 5e-10 to 1e-08 M, rate const. 2.43e+05 ± 1.2e+04 M^-1 s^-1, kcat 12 ± 1 s^-1, Km(Aniline) 0.0003 ± 4e-05 M, rate const. 2 ± 1 s^-1, rate const. 4e+04 ± 3300 M^-1 s^-1

Reaction: H2O2 + 2 Aniline <-> 2 H2O + 2 Anilino radical (SABIO-RK)